Relations of Homo sapiens TYW5 in HumanCyc, through Pathway Commons
The pairs below are inferred automatically from reactions and complexes. Any citations are for those, not for the pair itself.

TYW5 catalyses a step that follows the step catalysed by ABAT [PMID 20972222]; D2HGDH [PMID 15070399, 20972222]; GOT1 [PMID 7460273, 20972222, 27827456]; GOT1L1 [PMID 20972222]; GPT [PMID 1931970, 20972222]; GPT2 [PMID 11863375, 20972222]; IDH1 [PMID 15173171, 20972222]; IDH2 [PMID 11969, 20972222]; L2HGDH [PMID 20972222]; PSAT1 [PMID 12633500, 20972222]; TYW3 [PMID 20972222].
TYW5 controls consumption of 2-oxoglutarate(2-) [PMID 20739293, 20972222].
TYW5 controls production of succinate(2-) [PMID 20739293, 20972222].